# HSV US3 to TLR2/4-NFKB signaling pathway
KEGG network element N00562, Homo sapiens
Type: Pathogen

## Definition
US3 -| (TRAF6+TAK1+TAB2)

## Steps
(1) US3 inhibits (TRAF6+TAK1+TAB2) (TRAF6+MAP3K7+TAB2).

## Perturbants
* K19439 (US3)  US3; Simplexvirus serine/threonine-protein kinase US3

## Genes
* TRAF6; TNF receptor associated factor 6 (GeneID 7189)
* MAP3K7; mitogen-activated protein kinase kinase kinase 7 (GeneID 6885)
* TAB2; TGF-beta activated kinase 1 (MAP3K7) binding protein 2 (GeneID 23118)

## Network maps
* TLR signaling (nt06517)
* Herpes simplex virus 1 (HSV-1) (nt06168)

## Pathways
* Herpes simplex virus 1 infection (hsa05168)

## Diseases
* Herpes simplex virus infection (H00365)

## References
* Su C et al. Evasion of host antiviral innate immunity by HSV-1, an update. Virol J 13:38 (2016) doi:10.1186/s12985-016-0495-5
* Sen J et al. Herpes simplex virus US3 tegument protein inhibits Toll-like receptor 2 signaling at or before TRAF6 ubiquitination. Virology 439:65-73 (2013) doi:10.1016/j.virol.2013.01.026
